Familial hypercholesterolemia
KEGG disease H00155
Also called: Autosomal dominant hypercholesterolaemia
Category: Inherited metabolic disorder

Familial hypercholesterolaemia (FHCL) is an autosomal dominant disorder caused by deficiency of low density lipoprotein receptor. Other forms of this disorder include hypercholesterolemia caused by mutation of APOB or PCSK9 gene. This disorder is characterized by severely elevated plasma LDL cholesterol, tuberous and tendon xanthomata, and premature atherosclerosis. Patients have a significantly elevated risk of early coronary heart disease.

## Genes
(FHCL1) LDLR (low density lipoprotein receptor)
(FHCL1) EPHX2 (epoxide hydrolase 2)
(FHCL1) GHR (growth hormone receptor)
(FHCL1) PPP1R17 (protein phosphatase 1 regulatory subunit 17)
(FHCL1) APOA2 (apolipoprotein A2)
(FHCL2) APOB (apolipoprotein B)
(FHCL3) PCSK9 (proprotein convertase subtilisin/kexin type 9)
(FHCL4) LDLRAP1 (low density lipoprotein receptor adaptor protein 1)

## Pathways
Cholesterol metabolism (hsa04979)
Fat digestion and absorption (hsa04975)

## Networks
APOB-LDLR signaling (nt06320)

## Drugs
Simvastatin
Pravastatin sodium
Fluvastatin sodium (Heterozygous familial)
Atorvastatin calcium
Rosuvastatin calcium
Ezetimibe
Mipomersen sodium
Lomitapide mesylate
Evolocumab
Alirocumab
Bempedoic acid
Inclisiran
Inclisiran sodium
Evinacumab
Lerodalcibep
Niacin and lovastatin
Ezetimibe and simvastatin
Bempedoic acid and ezetimibe
Ezetimibe and rosuvastatin

## Parent group
Hyperlipidemia

## Subgroups
Familial autosomal recessive hypercholesterolemia

## Classification
Human diseases in ICD-11 classification > 05 Endocrine, nutritional or metabolic diseases > Metabolic disorders > Disorders of lipoprotein metabolism or certain specified lipidaemias > 5C80  Hyperlipoproteinaemia
Pathway-based classification of diseases > Endocrine system > nt06320  APOB-LDLR signaling

## Cross-references
ICD-11: 5C80.00
MeSH: D006937
OMIM: 143890 144010 603776 603813

## References
Humphries SE et al. What is the clinical utility of DNA testing in patients with familial hypercholesterolaemia? Curr Opin Lipidol 19:362-8 (2008) doi:10.1097/MOL.0b013e32830636e5
Newson AJ and Humphries SE. Cascade testing in familial hypercholesterolaemia: how should family members be contacted? Eur J Hum Genet 13:401-8 (2005) doi:10.1038/sj.ejhg.5201360
Hadfield SG and Humphries SE. Implementation of cascade testing for the detection of familial hypercholesterolaemia. Curr Opin Lipidol 16:428-33 (2005) doi:10.1097/01.mol.0000174152.76554.d6
Koivisto UM et al. A novel cellular phenotype for familial hypercholesterolemia due to a defect in polarized targeting of LDL receptor. Cell 105:575-85 (2001) PMID:11389828 [LDLR]
Sato K et al. Soluble epoxide hydrolase variant (Glu287Arg) modifies plasma total cholesterol and triglyceride phenotype in familial hypercholesterolemia: intrafamilial association study in an eight-generation hyperlipidemic kindred. J Hum Genet 49:29-34 (2004) PMID:14673705 [EPHX2]
Takada D et al. Growth hormone receptor variant (L526I) modifies plasma HDL cholesterol phenotype in familial hypercholesterolemia: intra-familial association study in an eight-generation hyperlipidemic kindred. Am J Med Genet A 121A:136-40 (2003) PMID:12910492 [GHR]
Ono S et al. A promoter SNP (-1323T>C) in G-substrate gene (GSBS) correlates with hypercholesterolemia. J Hum Genet 48:447-450 (2003) PMID:12955585 [PPP1R17]
Takada D et al. Interaction between the LDL-receptor gene bearing a novel mutation and a variant in the apolipoprotein A-II promoter: molecular study in a 1135-member familial hypercholesterolemia kindred. J Hum Genet 47:656-64 (2002) PMID:12522687 [APOA2]
Saint-Jore B et al. Autosomal dominant type IIa hypercholesterolemia: evaluation of the respective contributions of LDLR and APOB gene defects as well as a third major group of defects. Eur J Hum Genet 8:621-30 (2000) PMID:10952765 [APOB]
Abifadel M et al. Mutations in PCSK9 cause autosomal dominant hypercholesterolemia. Nat Genet 34:154-6 (2003) PMID:12730697 [PCSK9]
Al-Kateb H et al. Mutation in the ARH gene and a chromosome 13q locus influence cholesterol levels in a new form of digenic-recessive familial hypercholesterolemia. Circ Res 90:951-8 (2002) PMID:12016260 [LDLRAP1]
